Chi3l3: innate immunity interactions
Curated in InnateDB. Organism: Mus musculus.

- Sox2 physically associates with Chi3l3 gene (physical association; Chi3l3 DNA). chromatin immunoprecipitation assay, squamous epithelial cell, squamous cell carcinoma cell, PMID 24909994